Candidate Homo sapiens genes, from OCR of the figure and alias matching: MYD88, NLRP3, TRAF6, KEAP1, BACH1, HMOX1, JAK1, JAK2, STAT1, STAT3, STAT6, MTOR, JAK3
Candidate Mus musculus genes, from OCR of the figure and alias matching: Myd88, Nlrp3, Traf6, Keap1, Bach1, 106821731, Hmox1, Jak1, Jak2, Stat1, Stat3, Stat6, Mtor, Jak3

Caption: The expression of HO-1 and the negative regulation of NF-κB transcription as the possible pathways of Nrf2 activation controlling macrophage reprogramming. Under the stress or electrophilic agents, Nrf2 can translocate to the nucleus after dissociating from KEAP1. With the accumulation of Nrf2 in the nucleus, it forms a heterodimer with sMAF, which binds ARE, a trans-acting DNA enhancer motif. The Nrf2 binding ARE promotes genes encoding cytoprotective proteins, such as GSH-related enzymes, NAD(P)H dehydrogenase quinone 1 (NQO1), and HO-1. BACH1 is a negative regulator of the inducible HO-1 gene expression, that binds sMAF to inhibit HMOX1 transcription by Nrf2.HO-1 can regulate the polarization of macrophages via the STATs signaling pathway. Besides, HO-1 also has negative effects on the transcription of NF-κB. Furthermore, the up-regulated NOX1/2 and NOQ1 by Nrf2 activation can suppress NF-κB transcription via eliminating ROS and inhibiting NLRP3 inflammasome, respectively. In addition, IκBβ can stabilize KEAP1, while IκBβ can activate IκBα. Likewise, the competitive or antagonistic relationships also exist in the binding of IκBα and KEAP1 to the common activator CBP/P300.
Paper: Nrf2-mediated anti-inflammatory polarization of macrophages as therapeutic targets for osteoarthritis. Lin Wang, et al. Front Immunol. 2022;13:967193. PMC9411667, F3
Pathway figure: Nrf2-mediated anti-inflammatory polarization of macrophages as therapeutic targets for osteoarthritis
